PsrA regulon
Shewanella sp W3-18-1, RegPrecise 3

Biological process: Fatty acid degradation
Effector: Oleate
Regulator family: TetR
Regulator locus tag: Sputw3181_2147
Regulog: PsrA - Shewanellaceae
Regulator type: Transcription factor
Regulation mode: repressor
Size: 26 genes in 17 operons
Method: comparative genomics reconstruction; positions are relative to the first gene's start codon

Regulated operons:
- SO2935. Sites: TTTCATTCATTTGTTTGAAA at -86 (score 4.5); TTTGAAACATGCGTTTATCA at -73 (score 4.5). Genes: SO2935 (Sputw3181_1612): oxidoreductase, short-chain dehydrogenase/reductase family.
- Sbal_0657. Site: ATTCGAACGCACGTTTAACT at -42 (score 5). Genes: Sbal_0657 (Sputw3181_0762): hypothetical protein.
- etfB-etfA. Site: ATGCAAACAGTCGTTTGAGT at -121 (score 5.2). Genes: etfB (Sputw3181_1497): electron transfer flavoprotein, beta subunit; etfA (Sputw3181_1498): electron transfer flavoprotein, alpha subunit.
- sdhC-sdhD-sdhA-sdhB. Site: ATTTAAATAAGCGTTTAAAT at -331 (score 5.7). Genes: sdhC (Sputw3181_1735): succinate dehydrogenase, cytochrome b556 subunit; sdhD (Sputw3181_1736): succinate dehydrogenase subunit D; sdhA (Sputw3181_1737): succinate dehydrogenase, flavoprotein subunit; sdhB (Sputw3181_1738): succinate dehydrogenase, iron-sulfur protein.
- acdH. Site: ATTAAAACAACTGTTTTAAT at -41 (score 6.1). Genes: acdH (Sputw3181_1978): acyl-CoA dehydrogenase family protein.
- echH. Site: AATTAAACATCTGTTTGAAT at -80 (score 6.1). Genes: echH (Sputw3181_3411): enoyl-CoA hydratase/isomerase family protein.
- SO0881-SO0882. Site: ATTAAAACGTATGTTTAATT at -77 (score 5.9). Genes: SO0881 (Sputw3181_0822): conserved hypothetical protein; SO0882 (Sputw3181_0823): oxidoreductase, GMC family.
- fadD2. Site: ATCTAAACATATGTTTGATT at -65 (score 5.5). Genes: fadD2 (Sputw3181_3197): long-chain-fatty-acid--CoA ligase.
- fadB-fadA. Site: AATTAAACAGTCGTTTAAAT at -162 (score 6.1). Genes: fadB (Sputw3181_0013): fatty oxidation complex, alpha subunit; fadA (Sputw3181_0012): fatty oxidation complex, beta subunit.
- aceB-aceA. Site: AATTAAACGGTCGTTTTAAT at -438 (score 5.9). Genes: aceB (Sputw3181_2866): malate synthase A; aceA (Sputw3181_2865): isocitrate lyase.
- fadE2. Site: ATTTAAACAATTGTTTGAAA at -156 (score 5.9). Genes: fadE2 (Sputw3181_2234): oxidoreductase, acyl-CoA dehydrogenase family.
- etfD. Site: AATAAAACGCCCGTTTACAA at -70 (score 5.4). Genes: etfD (Sputw3181_0242): electron-transferring-flavoprotein dehydrogenase.
- fadI-fadJ. Site: AAACAAACAGGTGTTTAAAA at -168 (score 5.4). Genes: fadI (Sputw3181_1548): fatty oxidation complex, beta subunit; fadJ (Sputw3181_1549): fatty oxidation complex, alpha subunit.
- fadD1. Site: ATTAAAACGCTCGTATGATT at -135 (score 5.4). Genes: fadD1 (Sputw3181_2264): long-chain-fatty-acid--CoA ligase.
- psrA-fadE1. Site: ATTTAAACGAGTGTTTTAAA at -38 (score 5.9). Genes: psrA (Sputw3181_2147): fatty acid degradation transcriptional regulator, TetR family; fadE1 (Sputw3181_2146): oxidoreductase, acyl-CoA dehydrogenase family.
- fadH. Sites: TTTAAATCACTTGTTTTAAA at -31 (score 5); TTTTAAAAGGATGTTTGAAT at -18 (score 5.4). Genes: fadH (Sputw3181_1935): NADP-dependent 2,4-dienoyl-CoA reductase.
- gltA. Site: ATTTAAACGCTTATTTAAAT at -105 (score 5.7). Genes: gltA (Sputw3181_1734): citrate synthase.
